SNORD91A (Homo sapiens): relations recorded in Comparative Toxicogenomics Database

SNORD91A is affected by aflatoxin B1 [PMID 27153756]; versicolorin A [PMID 32106047].